Osbpl8, oxysterol binding protein-like 8 (Mus musculus)
=======================================================

Lipid-related gene in the LIPID MAPS Proteome Database (LMP000059). Gene ID 237542. UniProt B9EJ86, G3X9N6.

Synonyms: AA536976; AA536995; C730029P18Rik; D330025H14Rik; ORP-8
Map Location: 10 D1 10
Summary: This gene encodes a member of the oxysterol-binding protein (Osbp) family, a group of intracellular lipid receptors. Like most members, the encoded protein contains an N-terminal pleckstrin homology domain and a highly conserved C-terminal Osbp-like sterol-binding domain. Two transcript variants encoding different isoforms have been found for this gene. [provided by RefSeq, Jul 2008]
Similarity: Belongs to the OSBP family.
Similarity: Contains 1 PH domain.
GO function: cholesterol binding (IEA)
GO process: fat cell differentiation (IEA); lipid transport (IEA); negative regulation of cell migration (IMP); negative regulation of sequestering of triglyceride (IEA); positive regulation of insulin receptor signaling pathway (IMP); positive regulation of protein kinase B signaling (IMP); protein localization to nuclear pore (IMP)
GO component: nuclear membrane (IMP)
Domains: Oxysterol-binding protein; Oxysterol-binding protein, conserved site; Pleckstrin homology domain; Pleckstrin homology-like domain